Ortholog: HTH-type transcriptional regulator, regulator for ComX
KEGG ortholog K20342
Symbol: comR

## Pathways
Quorum sensing (map02024)

## Functional classification
KEGG Orthology (KO) > Brite Hierarchies > Protein families: genetic information processing > Transcription factors
Transcription factors > Prokaryotic type > Helix-turn-helix > Other families

## Cross-references
COG: COG1396

## References
Mashburn-Warren L et al. A novel double-tryptophan peptide pheromone controls competence in Streptococcus spp. via an Rgg regulator. Mol Microbiol 78:589-606 (2010) doi:10.1111/j.1365-2958.2010.07361.x
